SynGO synapse annotation of Bin1
GO-CAM causal activity model. Organism: Mus musculus.
Rationale: Although many figures in this paper focus on postsynaptic localization of Bin1, there is also immunogold EM evidence for presynaptic localization of Bin1 in mouse cortex as shown in Figures 1h and S1c.. Experimental description: "Immuno-electron microscopy (immuno-EM) The basic approach is as described in [34]. Deeply-anesthetized adult C57/BL6 mice were perfused with mixed aldehyde fixative; brains were removed, post-fixed overnight in the same fixative, and stored in pH 7.2 phosphate buffer." Antibodies; Bin1 mAb (Millipore Cat# 05-449) GluA1 N-term mAb (Millipore Cat# MAB2263) GluA1 C-term pAb (Millipore Cat# ABN241) Synapsin mAb (CellSignaling Cat# 5297) PSD95 mAb (Neuromab Cat# 75-028)
Gene products: Bin1

Annotated activities:
1. activity of Bin1 [electron microscopy, immunodetection assay: PMID 30967682]
   occurs in: presynapse (part of glutamatergic synapse (part of cerebral cortex)) [PMID 30967682]